Itsn1 (MGI:MGI:1338069)
Organism: Mus musculus
Type: Gene Ontology causal activity model

Annotated activities:
- Itsn1 has kinase activator activity [direct assay: PMID 17875942]
- Itsn1 acts causally upstream of or within negative regulation of neuron apoptotic process [mutant phenotype: PMID 17875942]
- Itsn1 acts causally upstream of or within small GTPase-mediated signal transduction [direct assay: PMID 11744688]
- Itsn1 acts causally upstream of or within positive regulation of phosphatidylinositol 3-kinase/protein kinase B signal transduction [direct assay: PMID 17875942]
- Itsn1 has protein binding; input Arhgap31 [physical interaction: PMID 11744688]
- Itsn1 has protein binding; input Pik3c2b [physical interaction: PMID 17875942]
Other statements:
- Itsn1 (located in clathrin-coated pit) [direct assay: PMID 26437238]
- Itsn1 (located in endocytic vesicle) [direct assay: PMID 17875942]
- Itsn1 (located in lamellipodium) [direct assay: PMID 11744688]